Organism: Homo sapiens

Regulation collected from pathway and interaction resources:
Signalling regulators without a cited paper, each activates [this gene product]: ESR1, FOXA1 [Wang]
YY1 (Transcriptional repressor protein YY1) induces transcription of [this gene product] [ORegAnno, DoRothEA confidence D; PMID 22951020]
Binding partners, no direction known: DAGLB [HPRD, SPIKE; PMID 16169070]; DHX29 [HPRD, SPIKE; PMID 16169070]

Intercellular roles and location: intracellular, receptor, transmembrane

Target: PISD
Identifier: Q9UG56
Protein name: Phosphatidylserine decarboxylase proenzyme, mitochondrial